ENTPD4 (Homo sapiens): relations recorded in HumanCyc
These relations were computed from reaction records, so a cited paper may support only one of the underlying steps.

ENTPD4 catalyses a step that follows the step catalysed by AK3 [PMID 9556635]; AK4 [PMID 9556635]; DCK [PMID 1406603, 9556635]; NTPCR [PMID 9556635, 17291528].
ENTPD4 controls consumption of nucleoside 5'-diphosphate(3-) [PMID 9556635].
ENTPD4 controls production of mononucleotide [PMID 9556635].